# The Regulator of the Flagellar Protein Export Apparatus, FliK (FliK) Family. (TC 8.A.153)

Transporter Classification Database family. Class 8: Accessory Factors Involved in Transport; subclass 8.A: Auxiliary transport proteins. 6 transport systems.

8.A.153.1.1  Flagellar hook-length control protein, FliK, of 375 aas and 0 TMSs (Minamino et al. 2020).
  Example: FliK of E. coli
  Protein: fliK (P52614) - Flagellar hook-length control protein - Escherichia coli (strain K12)

8.A.153.1.2  Flagellar hook-length control protein FliK of 501 aas. The first 200 aas may serve as a chaparone domain while the last 300 residues correspond to the FliK protein of E. coli.
  Example: FliK of Gilvimarinus chinensis
  Protein: WP_020209474.1 - flagellar hook-length control protein FliK - Gilvimarinus chinensis

8.A.153.1.3  Uncharacterized protein of 457 aas.
  Example: UP of Pelomonas puraquae
  Protein: OWR05854.1 - hypothetical protein CDO81_05275 - Pelomonas puraquae

8.A.153.1.4  Flagellar hook-length control protein FliK of 474 aa
  Example: FliK of Vagococcus penaei
  Protein: WP_077276654.1 - flagellar hook-length control protein FliK - Vagococcus penaei

8.A.153.1.5  Flagellar hook-length control protein FliK of 507 aas.
  Example: FliK of Hydrogenispora sp.
  Protein: WP_181340520.1 - flagellar hook-length control protein FliK - Hydrogenispora sp. UUS1-1

8.A.153.2.1  Flagellar hook-length control protein FliK of 504 aas.
  Example: FliK of Variovorax sp.
  Protein: MBC7395593.1 - flagellar hook-length control protein FliK - Variovorax sp.